# Bamipine lactate
KEGG drug D07493
Also called: Soventol (TN)

Properties:
* Formula: C19H24N2. C3H6O3
* Exact mass: 370.2256
* Mol weight: 370.48

Efficacy:
* Antiallergic, H1 receptor antagonist

Targets:
* HRH1

Pathways of the targets:
* Calcium signaling pathway (hsa04020)
* Neuroactive ligand-receptor interaction (hsa04080)

Interactions:
* Drug interaction

Class:
* Anti-allergic agent
* DG01557  Histamine receptor antagonist
* DG01482  Histamine receptor H1 antagonist

Classification:
* Anatomical Therapeutic Chemical (ATC) classification > D DERMATOLOGICALS > D04 ANTIPRURITICS, INCL. ANTIHISTAMINES, ANESTHETICS, ETC. > D04A ANTIPRURITICS, INCL. ANTIHISTAMINES, ANESTHETICS, ETC. > D04AA Antihistamines for topical use > D04AA15 Bamipine
* Anatomical Therapeutic Chemical (ATC) classification > R RESPIRATORY SYSTEM > R06 ANTIHISTAMINES FOR SYSTEMIC USE > R06A ANTIHISTAMINES FOR SYSTEMIC USE > R06AX Other antihistamines for systemic use > R06AX01 Bamipine
* Drug groups > Anti-allergic agent > DG01557  Histamine receptor antagonist > DG01482  Histamine receptor H1 antagonist > DG00388  Bamipine
* Target-based classification of drugs > G Protein-coupled receptors > Rhodopsin family > Histamine > HRH1

Comment:
* ATC code: D04AA15 R06AX01
* Chemical structure group: DG00388

Cross-references:
* CAS: 61670-09-5
* PubChem: 51091818
* LigandBox: D07493
* J-GLOBAL: J281.093J
